Automatic matches of the figure's words to Homo sapiens gene names (unchecked): C1S, C1QC, C1QA, C1QB, CTLA4, C1R

Caption: Pituitary tissues express ectopic CTLA4 protein. Binding to CTLA4 autoantibodies or Ipilimumab IgG1 is thought to lead to activation of classical complement pathway.
Paper: Cancer immunotherapy—immune checkpoint blockade and associated endocrinopathies. David J. Byun, et al. Nat Rev Endocrinol. ;13(4):195-207. PMC5629093, F2
Pathway figure: Pituitary tissues express ectopic CTLA4 protein
